Organism: Homo sapiens
Type: enzyme
Location: Secreted
General function: Involved in N-acetylmuramoyl-L-alanine amidase activity
Specific function: Pattern receptor that binds to murein peptidoglycans (PGN) of Gram-positive bacteria. Has bactericidal activity towards Gram-positive bacteria. May kill Gram-positive bacteria by interfering with peptidoglycan biosynthesis. Binds also to Gram-negative bacteria, and has bacteriostatic activity towards Gram-negative bacteria. Plays a role in innate immunity.
Domains: Amidase_2 (PF01510)

## Reactions
reaction R04112 (experimental data)

## Associated metabolites
L-Alanine; Water; N-Acetylmuramoyl-Ala; N-Acetylmuramate

## Gene Ontology
Biological process: peptidoglycan catabolic process; negative regulation of natural killer cell differentiation involved in immune response; negative regulation of interferon-gamma production; growth of symbiont in host; detection of bacterium; defense response to Gram-positive bacterium; innate immune response
Cellular component: membrane; extracellular region; intracellular
Function: hydrolase activity, acting on carbon-nitrogen (but not peptide) bonds, in linear amides; n-acetylmuramoyl-l-alanine amidase activity; binding; protein binding; hydrolase activity, acting on carbon-nitrogen (but not peptide) bonds; hydrolase activity; catalytic activity
Molecular function: zinc ion binding; peptidoglycan receptor activity; peptidoglycan binding; N-acetylmuramoyl-L-alanine amidase activity
Process: polysaccharide metabolic process; metabolic process; aminoglycan metabolic process; glycosaminoglycan metabolic process; primary metabolic process; peptidoglycan metabolic process; peptidoglycan catabolic process; carbohydrate metabolic process

## References
PMID 15489334, PMID 16710414, PMID 11461926, PMID 16354652, PMID 15140887, PMID 15572450, PMID 16641493

Protein: Peptidoglycan recognition protein 3 (gene PGLYRP3, UniProt Q96LB9, HMDBP09366); also called PGLYRPIalpha, PGRP-I-alpha, Peptidoglycan recognition protein I-alpha, Peptidoglycan recognition protein intermediate alpha